Text mining of the figure suggests these Homo sapiens genes: IGF2, IGF1, INSR, GAB1, PDK1, GRB2, MTOR

Caption: A simplified view of insulin/IGF1 signaling. Insulin/IGF1 signaling is mediated by a complex, highly integrated network that controls several processes. Two major pathways are activated by insulin/IGF1 signaling, the ATK/PI3K pathway and the ERK/MAPK pathway, which are involved in several cellular processes such as metabolism, cell growth, proliferation, and apoptosis. Activation of the INSR/IGF1R by insulin/IGF1 binding leads to autophosphorylation of the β subunits and the receptor tyrosine kinase subsequently phosphorylates IRS proteins on their tyrosine residues. This creates recognition sites for additional effector molecules containing SH2 domains, such the p85 regulatory subunit of PI3K (which activates the AKT/PI3K pathway and is mainly responsible for the metabolic actions of insulin/IGF1) and GRB2 (which activates the ERK/MAPK pathway and primarily regulates cell growth and differentiation). Additionally, the INSR and IGF1R can phosphorylate other substrates, such as SHC and GAB1, which link multiple pathways. Together, these signals stimulate a variety of different downstream biological effects including mitogenesis, gene expression, glucose transport, and glycogen synthesis.
Paper: The emerging role of insulin-like growth factors in testis development and function. Richard J Griffeth, et al. Basic Clin Androl. 2014;24:12. PMC4349729, F2
Pathway figure: Simplified view of insulin/IGF1 signaling
